Cenicriviroc
KEGG drug group DG01264

Members
- D09878  Cenicriviroc (USAN/INN)
- D09879  Cenicriviroc mesylate (USAN)
